Relations of Homo sapiens PIP5K1C in Recon X, through Pathway Commons
The pairs below are inferred automatically from reactions and complexes. Any citations are for those, not for the pair itself.

PIP5K1C catalyses a step that follows the step catalysed by CDIPT [PMID 2425833, 9660759, 10358929]; HCST [PMID 1850246, 1851250, 2174884, 7624799, 7628435, 7713498 and 11 more]; PI4K2A [PMID 164238, 1850246, 1851250, 2174884, 7852364, 8042983 and 26 more]; PI4KB [PMID 164238, 1850246, 1851250, 2174884, 7852364, 7961848 and 12 more]; PIK3C2A [PMID 1850246, 1851250, 2174884, 7624799, 7628435, 7713498 and 27 more]; PIK3C2B [PMID 1850246, 1851250, 2174884, 7624799, 7628435, 7713498 and 27 more]; PIK3C2G [PMID 1850246, 1851250, 2174884, 7624799, 7628435, 7713498 and 27 more]; PIK3C3 [PMID 7624799, 7628435, 7713498, 8246984, 9043658, 9113989 and 8 more]; PIK3CA [PMID 1850246, 1851250, 2174884, 7624799, 7628435, 7713498 and 27 more]; PIK3CB [PMID 1850246, 1851250, 2174884, 7624799, 7628435, 7713498 and 26 more]; PIK3CD [PMID 1850246, 1851250, 2174884, 7624799, 7628435, 7713498 and 26 more]; PIK3CG [PMID 1850246, 1851250, 2174884, 7624799, 7628435, 7713498 and 27 more]; PIK3R1 [PMID 1850246, 1851250, 2174884, 7624799, 7628435, 7713498 and 26 more]; PIK3R2 [PMID 1850246, 1851250, 2174884, 7624799, 7628435, 7713498 and 26 more]; PIK3R3 [PMID 1850246, 1851250, 2174884, 7624799, 7628435, 7713498 and 26 more]; PIK3R5 [PMID 1850246, 1851250, 2174884, 7624799, 7628435, 7713498 and 26 more]; PIP4K2A [PMID 9211928, 9367159, 9660759, 10231032, 10358929, 11493657 and 5 more]; PIP4K2B [PMID 9211928, 9367159, 9660759, 10231032, 10358929, 11493657 and 5 more]; PIP4K2C [PMID 9211928, 9367159, 10231032, 10358929, 11493657]; PIP5K1A [PMID 1850246, 1851250, 2174884, 8042983, 9211928, 9367159 and 9 more]; PIP5K1B [PMID 1850246, 1851250, 2174884, 8042983, 9211928, 9367159 and 9 more]; PLD1 [PMID 3135804, 9211928, 10231032, 10358929, 11493657]; PLD2 [PMID 3135804, 9660759, 10358929].
PIP5K1C catalyses a step that precedes the step catalysed by HCST [PMID 164238, 2174051, 7624799, 7713498, 7852364, 8246984 and 7 more]; MTMR3 [PMID 7556092, 9660759, 10358929]; PI4K2A [PMID 9211928, 9367159, 9660759, 10231032, 10358929, 11493657]; PI4KB [PMID 7961848, 9211928, 9367159, 9660759, 10231032, 10358929 and 1 more]; PIK3C2A [PMID 9043658, 9211928, 9660759, 10231032, 10358929, 11493657]; PIK3C2B [PMID 8632828, 9043658, 9211928, 9660759, 10231032, 10358929 and 8 more]; PIK3C2G [PMID 9043658, 9211928, 9660759, 10231032, 10358929, 11493657]; PIK3C3 [PMID 1374684, 1381348, 2466336, 2833705, 7543144, 7624799 and 133 more]; PIK3CA [PMID 164238, 1374684, 1381348, 1652056, 2174051, 2466336 and 181 more]; PIK3CB [PMID 164238, 1374684, 1381348, 1652056, 2174051, 2466336 and 175 more]; PIK3CD [PMID 164238, 1372019, 1374684, 1381348, 2174051, 2466336 and 144 more]; PIK3CG [PMID 164238, 1374684, 1381348, 1652056, 2174051, 2466336 and 175 more]; PIK3R1 [PMID 164238, 1372019, 1374684, 1381348, 1652056, 2174051 and 183 more]; PIK3R2 [PMID 164238, 1374684, 1381348, 2174051, 2466336, 2833705 and 139 more]; PIK3R3 [PMID 164238, 1374684, 1381348, 2174051, 2466336, 2833705 and 141 more]; PIK3R5 [PMID 164238, 1374684, 1381348, 2174051, 2466336, 2833705 and 139 more]; PIP5K1A [PMID 1850246, 1851250, 2174884, 8042983, 9211928, 9367159 and 9 more]; PIP5K1B [PMID 1850246, 1851250, 2174884, 8042983, 9211928, 9367159 and 9 more]; PLCB3 [PMID 164238, 1328213, 1333955, 1374290, 1376928, 1599430 and 92 more]; PLCB4 [PMID 164238, 1333955, 1644792, 2167438, 2550068, 2841328 and 51 more]; PLCD1 [PMID 164238, 1333955, 1644792, 2167438, 2550068, 2841328 and 48 more]; PLCD3 [PMID 164238, 1333955, 1644792, 2167438, 2550068, 2841328 and 47 more]; PLCD4 [PMID 164238, 1644792, 2167438, 7607669, 7612006, 7633416 and 21 more]; PLCE1 [PMID 164238, 1333955, 1644792, 2167438, 2550068, 2841328 and 47 more]; PLCG1 [PMID 164238, 1333955, 1644792, 1708307, 2167438, 2550068 and 77 more].
PIP5K1C catalyses a step that precedes the step catalysed by PLCG2 [PMID 164238, 1333955, 1374290, 1374684, 1376928, 1381348 and 203 more]; PLCH1 [PMID 164238, 1333955, 1644792, 2167438, 2550068, 2841328 and 47 more]; PLCH2 [PMID 164238, 1333955, 1644792, 2167438, 2550068, 2841328 and 47 more]; PLCL1 [PMID 164238, 1644792, 2167438, 7607669, 7612006, 7633416 and 20 more]; PLCXD2 [PMID 164238, 1644792, 2167438, 7607669, 7612006, 7633416 and 20 more]; PLCZ1 [PMID 164238, 1333955, 1644792, 2167438, 2550068, 2841328 and 47 more]; PLD1 [PMID 3135804, 9211928, 10231032, 10358929, 11493657].
PIP5K1C controls consumption of 1-phosphatidyl-1D-myo-inositol 3,4,5-trisphosphate(7-) [PMID 9211928, 10231032, 10358929, 11493657]; 1-phosphatidyl-1D-myo-inositol 3,4-bisphosphate(5-) [PMID 1850246, 1851250, 2174884, 8042983, 10358929]; 1-phosphatidyl-1D-myo-inositol 3,5-bisphosphate(5-) [PMID 9211928, 10231032, 10358929, 11493657]; 1-phosphatidyl-1D-myo-inositol 3-phosphate(3-) [PMID 9211928, 9367159, 9660759, 10231032, 10358929, 11493657 and 4 more]; 1-phosphatidyl-1D-myo-inositol 4-phosphate(3-) [PMID 164238, 7852364, 8841185, 8955136]; 1-phosphatidyl-1D-myo-inositol 5-phosphate(3-) [PMID 9211928, 10231032, 10358929, 11493657]; 1-phosphatidyl-1D-myo-inositol(1-) [PMID 9211928, 9660759, 10231032, 10358929, 11493657].
PIP5K1C controls production of 1-phosphatidyl-1D-myo-inositol 3,4,5-trisphosphate(7-) [PMID 1850246, 1851250, 2174884, 8042983, 9211928, 9660759 and 6 more]; 1-phosphatidyl-1D-myo-inositol 3,4-bisphosphate(5-) [PMID 9211928, 9367159, 10358929]; 1-phosphatidyl-1D-myo-inositol 3,5-bisphosphate(5-) [PMID 9211928, 10231032, 10358929, 11493657]; 1-phosphatidyl-1D-myo-inositol 3-phosphate(3-) [PMID 9211928, 10231032, 10358929, 11493657]; 1-phosphatidyl-1D-myo-inositol 4,5-bisphosphate [PMID 164238, 7852364, 8841185, 8955136, 9535851]; 1-phosphatidyl-1D-myo-inositol 5-phosphate(3-) [PMID 9211928, 9660759, 10231032, 10358929, 11493657]; 1-phosphatidyl-1D-myo-inositol(1-) [PMID 9211928, 10231032, 10358929, 11493657].